(R)-pantothenate biosynthesis in Helicobacter pylori (strain J99 / ATCC 700824) (Campylobacter pylori J99)

Class: Cofactor biosynthesis

Sub-pathway: (R)-pantoate from 3-methyl-2-oxobutanoate
Step 1 of 2: 3-methyl-2-oxobutanoate hydroxymethyltransferase, gene panB (jhp_0367), UniProt Q9ZM56, EC 2.1.2.11
  (6R)-5,10-methylene-5,6,7,8-tetrahydrofolate + 3-methyl-2-oxobutanoate + H2O = 2-dehydropantoate + (6S)-5,6,7,8-tetrahydrofolate [RHEA:11824]
  Cofactors: Mg(2+)
  Location: Cytoplasm
  Function: Catalyzes the reversible reaction in which hydroxymethyl group from 5,10-methylenetetrahydrofolate is transferred onto alpha-ketoisovalerate to form ketopantoate.
  Evidence for the pathway: by sequence model

Sub-pathway: beta-alanine from L-aspartate
Step 1 of 1: Aspartate 1-decarboxylase, gene panD (jhp_0030), UniProt Q9ZN30, EC 4.1.1.11
  L-aspartate + H(+) = beta-alanine + CO2 [RHEA:19497]
  Cofactors: pyruvate
  Location: Cytoplasm
  Function: Catalyzes the pyruvoyl-dependent decarboxylation of aspartate to produce beta-alanine.
  Evidence for the pathway: by sequence model

Sub-pathway: (R)-pantothenate from (R)-pantoate and beta-alanine
Step 1 of 1: Pantothenate synthetase, gene panC (jhp_0006), UniProt Q9ZN52, EC 6.3.2.1
  (R)-pantoate + beta-alanine + ATP = (R)-pantothenate + AMP + diphosphate + H(+) [RHEA:10912]
  Location: Cytoplasm
  Function: Catalyzes the condensation of pantoate with beta-alanine in an ATP-dependent reaction via a pantoyl-adenylate intermediate.
  Evidence for the pathway: by sequence model
